Text mining of the figure suggests these Homo sapiens genes: MT-CYB, PC, SP3, SP4
Text mining of the figure suggests these Mus musculus genes: Pat, mt-Cytb, pc, Sp3, fd, ba, di, Sp4, pr

Caption: Differentially expressed genes (DEGs) in photosynthesis pathway in different combinations. Red denotes up-regulated genes and green denotes down-regulated genes. a showed the structure of thylakoid; b, c, d and e displayed DEGs in AST7001_4h vs AST7001_0h, AST7001_48h vs AST7001_0h, Silverado_4h vs Silverado_0h, and Silverado_48h vs Silverado_0h combinations, respectively
Paper: Transcriptome profilings of two tall fescue (Festuca arundinacea) cultivars in response to lead (Pb) stress. Huiying Li, et al. BMC Genomics. 2017;18:145. PMC5301350, F7
Pathway figure: Differentially expressed genes (DEGs) in photosynthesis pathway in different combinations
